LPS trafficking and assembly in gram-negative bacteria
Structural Insights into the Lipid A Transport Pathway in MsbA. Pius S. Padayatti, et al. Structure. ;27(7):1114-1123.e3. PMC6610721, F1

The lipid A core-subunit of LPS is flipped across the inner membrane (IM) by MsbA after its synthesis on the cytoplasmic side. Following the attachment of O-antigen on the periplasmic surface (not shown), LPS is delivered to the outer membrane (OM) through a complex of LPS transport proteins (Lpt A-G). The chemical structure of the hexa-acylated lipid A from E. coli or S. typhimurium with core sugar units attached to the 6′-hydroxy group of the lipid A glucosamine unit is shown on the right.
